Organism: Homo sapiens

Regulation collected from pathway and interaction resources:
AR (Androgen receptor) regulates transcription of [this gene product] [HTRIdb; PMID 20610535]
Binding partners, no direction known: IHH [KEGG, KEGG-MEDICUS]

Intercellular roles and location: cell surface, extracellular, intracellular, receptor, transmembrane
SIGNOR pathways: Sonic Hedgehog
SignaLink pathways: Hedgehog

Target: DISP1
Identifier: Q96F81
Protein name: Protein dispatched homolog 1